Causal activity model. Organism: Mus musculus.

1. activity of Muc19 [mutant phenotype: PMID 25512380]
   occurs in: saliva [PMID 25512380]
   is causally upstream of or within innate immune response [mutant phenotype: PMID 25512380]
2. activity of Muc19 [mutant phenotype: PMID 25512380]
   occurs in: saliva [PMID 25512380]
   is causally upstream of or within response to Gram-positive bacterium [mutant phenotype: PMID 25512380]
3. activity of Muc19 [sequence orthology: PMID 25512380]
   occurs in: salivary gland [PMID 25512380]
4. activity of Muc19 [sequence orthology: PMID 25512380]
   occurs in: salivary gland glandular cell [PMID 25512380]
5. activity of Muc19 [sequence orthology: PMID 25512380]
   occurs in: saliva [PMID 25512380]
6. hydroxyapatite binding, enabled by Muc19 [direct assay: PMID 25512380]

Gene products: Muc19

Model: Muc19 mouse PMID:25512380